Causal activity model. Organism: Danio rerio.

1. activity of nr2f5 [PMID 36367707]
   is causally upstream of or within cranial skeletal system development [PMID 36367707]

Gene products: nr2f5

Model: Craniofacial cartillage morphogenesis enabled by nr2f5 Drer